# Alox5ap
Organism: Mus musculus
Protein name: Arachidonate 5-lipoxygenase-activating protein

Receptors in cell-cell communication lists:
1. Alox5 (Polyunsaturated fatty acid 5-lipoxygenase): listed by Cain 2020, CellTalkDB, Ding 2016, NicheNet v1, OmniPath ligrecextra; stimulation; PMID 29936999, 9445303, 26396238, 26327594, 19233132